MNXR164397: reaction in the MetaNetX namespace

Reaction: a reduced flavin + cis-trans-nepetalactol + O2 = an oxidized flavin + 7-deoxyloganetic alcohol + H2O
Not balanced or not checked.

The same reaction in each source database:
- MetaCyc RXN-19644: (+)-cis,trans-nepetalactol + dioxygen + a reduced [NADPH-hemoprotein reductase] => 7-deoxyloganetic alcohol + H2O + an oxidized [NADPH-hemoprotein reductase]
